Reaction: (R)-3-hydroxybutanoate + (9Z)-octadecenoyl-CoA + 2 L-lysine + L-threonine + ATP + salicylate + 2 O2 = Mycobactin S + CO2 + ADP + CoA + phosphate + 5 H2O
Not balanced or not checked.
Compounds:
- (R)-3-hydroxybutanoate (MNXM1104965; chebi:10983), C4H7O3, charge -1, SMILES C[C@@H](O)CC(=O)[O-]
- (9Z)-octadecenoyl-CoA (MNXM1364155; chebi:57387), C39H64N7O17P3S, charge -4, SMILES CCCCCCCC/C=C\CCCCCCCC(=O)SCCNC(=O)CCNC(=O)[C@H](O)C(C)(C)COP(=O)([O-])OP(=O)([O-])OC[C@H]1O[C@@H](N2C=NC3=C2N=CN=C3N)[C@H](O)[C@@H]1OP(=O)([O-])[O-]
- L-lysine (MNXM1364268; chebi:32551), C6H15N2O2, charge 1, SMILES [NH3+]CCCC[C@H]([NH3+])C(=O)[O-]
- L-threonine (MNXM142; chebi:57926), C4H9NO3, charge 0, SMILES C[C@@H](O)[C@H]([NH3+])C(=O)[O-]
- ATP (MNXM3; chebi:30616), C10H12N5O13P3, charge -4, SMILES NC1=NC=NC2=C1N=CN2[C@@H]1O[C@H](COP(=O)([O-])OP(=O)([O-])OP(=O)([O-])[O-])[C@@H](O)[C@H]1O
- salicylate (MNXM730078; chebi:30762), C7H5O3, charge -1, SMILES O=C([O-])C1=C(O)C=CC=C1
- O2 (MNXM735438; chebi:15379), O2, charge 0, SMILES O=O
- Mycobactin S (MNXM1372144; chebi:31870), C44H69N5O10, charge 0, SMILES CCCCCCCCCCCCCCC/C=C/C(=O)N(O)CCCCC(NC(=O)C1COC(C2=CC=CC=C2O)=N1)C(=O)OC(C)CC(=O)NC1CCCCN(O)C1=O
- CO2 (MNXM13; chebi:16526), CO2, charge 0, SMILES O=C=O
- ADP (MNXM40333; chebi:456216), C10H12N5O10P2, charge -3, SMILES NC1=NC=NC2=C1N=CN2[C@@H]1O[C@H](COP(=O)([O-])OP(=O)([O-])[O-])[C@@H](O)[C@H]1O
- CoA (MNXM727276; chebi:57287), C21H32N7O16P3S, charge -4, SMILES CC(C)(COP(=O)([O-])OP(=O)([O-])OC[C@H]1O[C@@H](N2C=NC3=C2N=CN=C3N)[C@H](O)[C@@H]1OP(=O)([O-])[O-])[C@@H](O)C(=O)NCCC(=O)NCCS
- phosphate (MNXM9; chebi:43474), HO4P, charge -2, SMILES [H]OP(=O)([O-])[O-]
- H2O (WATER; mnx:WATER), H2O, charge 0, SMILES [H]O[H]

The same reaction in each source database:
- ModelSEED: ATP + 2 O2 + 2 L-Lysine + L-Threonine + SALC + (R)-3-Hydroxybutanoate + Octadecenoyl-CoA = 5 H2O + ADP + Phosphate + CoA + CO2 + 4 H+ + Mycobactin S

Names: mycobactin synthesis; MCBTS

Source identifiers: ModelSEED rxn10698
MetaNetX MNXR136385
